Source: MiMeDB, the Microbial Metabolites Database

## Reactions (main precursor => main product)
Water => Hydrogen Ion; enzyme: Alpha-factor-transporting ATPase; found in 2 microbes, among them Saccharomyces cerevisiae, Candida albicans; source RHEA

Reaction type: ATP hydrolysis